(1S,2S,4S)-Dihydrocarveol (cpd08267) in ModelSEED biochemistry

formula C10H18O, charge 0, mass 154.0; SMILES C=C(C)[C@H]1CC[C@H](C)[C@@H](O)C1; InChIKey KRCZYMFUWVJCLI-GUBZILKMSA-N

Synonyms: (+)-Dihydrocarveol; (+)-dihydrocarveol; (1S,2S,4S)-menth-8-en-2-ol; (1S,2S,4S)-p-menth-8-en-2-ol; (1S,2S,5S)-2-methyl-5-(prop-1-en-2-yl)cyclohexanol; (1S,2S,5S)-5-isopropenyl-2-methylcyclohexanol

KEGG C11413; MetaCyc CPD-10026; ChEBI 50235

Formed in:
- NADPH + (R)-(+)-Citronellal => NADP + H+ + (1S,2S,4S)-Dihydrocarveol (rxn35754, EC 1.1.1.71)
- NADH + (R)-(+)-Citronellal => NAD + H+ + (1S,2S,4S)-Dihydrocarveol (rxn35755, EC 1.1.1.71)
- NADPH + (S)-(-)-Citronellal => NADP + H+ + (1S,2S,4S)-Dihydrocarveol (rxn35756, EC 1.1.1.71)
- NADH + (S)-(-)-Citronellal => NAD + H+ + (1S,2S,4S)-Dihydrocarveol (rxn35757, EC 1.1.1.71)
- NADPH + Decanal => NADP + 3 H+ + (1S,2S,4S)-Dihydrocarveol (rxn35758, EC 1.1.1.71)
- NADH + Decanal => NAD + 3 H+ + (1S,2S,4S)-Dihydrocarveol (rxn35759, EC 1.1.1.71)
- NADPH + H+ + Geranial => NADP + (1S,2S,4S)-Dihydrocarveol (rxn35760, EC 1.1.1.71)
- NADH + H+ + Geranial => NAD + (1S,2S,4S)-Dihydrocarveol (rxn35761, EC 1.1.1.71)
Consumed in:
- (1S,2S,4S)-Dihydrocarveol => 2 H+ + (1S,4S)-Dihydrocarvone (rxn04249, EC 1.1.1.296)
- NADP + (1S,2S,4S)-Dihydrocarveol => NADPH + H+ + 4-isopropylcyclohexenecarbaldehyde (rxn35752, EC 1.1.1.71)
- NAD + (1S,2S,4S)-Dihydrocarveol => NADH + H+ + 4-isopropylcyclohexenecarbaldehyde (rxn35753, EC 1.1.1.71)
- NAD + (1S,2S,4S)-Dihydrocarveol <=> NADH + H+ + (1S,4S)-Dihydrocarvone (rxn39699)